Gluten reactive adaptive T-cells with antigen presenting cells, co-localization
Key event 2275, AOP-Wiki

Level of organisation: Cellular
Cell type: T cell
Organ: duodenum lamina propria
Component: process T cell migration (GO:0072678), object T cell (CL:0000084), action occurrence
Component: process dendritic cell migration (GO:0036336), object professional antigen presenting cell (CL:0000145), action occurrence
Upstream events: Human leukocyte antigen DQ2/8-gluten complexes, formation; Gluten-reactive and transglutaminase 2 reactive B cell receptors, generation; Gluten-reactive T cell receptors, generation
Downstream events: Innate immune response, activation
Taxa (evidence): human
Life stages: All life stages
Sex: Unspecific

Part of:
- Gluten-driven immune activation leading to celiac disease in genetically predisposed individuals (AOP 524, as key event)

How it works:
For the initiation of adaptive responses, the cellular components required need to be simultaneously present in lymphoid structures present in the target tissue/organ. In the case of the gastrointestinal system these lymphoid structures are the Peyer’s patches and the mesenteric lymph nodes. The relevant cellular components are professional antigen presenting cells like dendritic cells, antigen specific B cells and T cells expressing gluten-reactive T cell receptors. Both dendritic cells and antigen specific B cells can endocytose and degrade complex antigens, resulting in peptides of variable length. Upon intracellular binding of such peptide antigens to HLA-class II molecules, like HLA-DQ2.5 and HLA-DQ8, such HLA-peptide complexes will be transported to the cell surface of the antigen presenting cells, where they can be recognized by T cells expressing T cell receptors specific for the HLA-peptide complex. Thus, once all relevant cellular components are present in the lymphoid structures, the stage is set for the induction of a gluten-specific T cell response.

How it is measured or detected:
Detection methods could include the measureing of T-cell activation by T cell stimulation assays (e.g. cytokine secretion assays, cytotoxicity assay), or could also include quantification of peptide-HLA-DQ complexes by ELISA (e.g. against HLA-peptide complex) or mass spectrometry (e.g. peptide mass fingerprinting).

Taxonomic applicability:
- Taxonomic: Homo sapiens
- Life-stage: any
- Sex: Female to Male ration: approximately 2 to 1

References:
Parham P. The Immune System, Fifth Edition. ISBN: 978-0-393-53334-7